Reaction: NADH + (R)-(+)-citronellal = (2E)-geraniol + NAD(+)
Not balanced or not checked.

The same reaction in each source database:
- ModelSEED: NAD + H+ + Geraniol = NADH + (R)-(+)-Citronellal

Names: alcohol dehydrogenase [NAD(P)+]; ALCOHOL-DEHYDROGENASE-NADP+-RXN.c.metaexp.CPD-12885_GERANIOL_NAD_NADH; alcohol dehydrogenase [NAD(P)]; alcohol:NAD(P)+ oxidoreductase; aldehyde reductase (NADPH/NADH); retinal reductase; alcohol dehydrogenase [NAD(P)(+)]
EC numbers: 1.1.1.71 (alcohol dehydrogenase [NAD(P)(+)])
Source identifiers: ModelSEED rxn35980
MetaNetX MNXR181315
